Drug: Phenyl aminosalicylate (USAN)
KEGG drug D05460
Also called: Fenamisal (INN); Pheny-pas-tebamin (TN)

Properties
* Formula: C13H11NO3
* Exact mass: 229.0739
* Mol weight: 229.23

Efficacy
* Antibacterial (tuberculostatic)

Class
* Antibacterial
* DG01966  Antitubercular

Classification
* Anatomical Therapeutic Chemical (ATC) classification > J ANTIINFECTIVES FOR SYSTEMIC USE > J04 ANTIMYCOBACTERIALS > J04A DRUGS FOR TREATMENT OF TUBERCULOSIS > J04AA Aminosalicylic acid and derivatives > J04AA01 4-Aminosalicylic acid
* Drug groups > Antibacterial > DG01966  Antitubercular > DG00638  Aminosalicylic acid
* Antimicrobials > Antibacterials > Folic acid biosynthesis inhibitor > Aminosalicylic acid

Comment
* Aminosalicylic acid derivative
* ATC code: J04AA01
* Chemical structure group: DG00638

Cross-references
* CAS: 133-11-9
* PubChem: 47207129
* LigandBox: D05460
* NIKKAJI: J5.582D
